Organism: Homo sapiens

Regulation collected from pathway and interaction resources:
- Binding partners, no direction known: CYTH1 [HPRD, Lit-BM-17; PMID 10092663]

Intercellular roles and location: intracellular

Target: ARFRP1
Identifier: Q13795
Protein name: ADP-ribosylation factor-related protein 1